Pathway figure: BMI-1 is important in the regulation of cancer and CSCs, functioning through the activation of multiple signaling pathways
Paper: BMI-1, a promising therapeutic target for human cancer. MIN-CONG WANG, et al. Oncol Lett. 2015 Aug;10(2):583-588. PMC4509079, Figure 1
Text mining of the figure suggests these Homo sapiens genes: SALL4, MYC, BMI1

Caption: BMI-1 is important in the regulation of cancer and CSCs, functioning through the activation of multiple signaling pathways. BMI-1 expression is upregulated by MYC, SALL4, Nrf2 and is downregulated by Mel-18. BMI-1 regulates cancer cell invasion/metastasis and chemosensitivity by regulating VEGF, PTEN and PI3K/AKT signaling pathway. BMI-1 regulates CSC differentiation through repression of Hox genes, regulates self-renewal and malignant transformation through repression of Ink4a/Arf genes. CSC, cancer stem cell; VEGF, vascular endothelial growth factor. Nrf2, nuclear factor erythroid 2-related factor 2.
